Type: small molecule
Organism: Homo sapiens

Curated causal relations that act on it:
CHKA (Choline kinase alpha) up-regulates the quantity of [this small molecule] by chemical modification.
  Evidence (PMID 27149373): Choline kinase (CK) phosphorylates choline in the cytidine diphosphate (CDP)-choline pathway for the biosynthesis of phosphatidylcholine (PC), the most abundant class of phospholipids in eukaryotic membranes

CHKB (Choline/ethanolamine kinase) up-regulates the quantity of [this small molecule] by chemical modification.
  Evidence (PMID 27149373): Choline kinase (CK) phosphorylates choline in the cytidine diphosphate (CDP)-choline pathway for the biosynthesis of phosphatidylcholine (PC), the most abundant class of phospholipids in eukaryotic membranes

choline (small molecule) up-regulates the quantity of [this small molecule] as its precursor.
  Evidence (PMID 27149373): Choline kinase (CK) phosphorylates choline in the cytidine diphosphate (CDP)-choline pathway for the biosynthesis of phosphatidylcholine (PC), the most abundant class of phospholipids in eukaryotic membranes

Regulated entity: choline phosphate(1-)
Identifier: CHEBI:295975